MNXR177852: cis,cis-delta21,39-3-oxo-C58:2-[acyl-carrier protein] synthase

Reaction: a cis,cis-delta21,39-3-oxo-C58:2-[acp] (MNXM11042) + CO2 (MNXM13) + Holo-ACP-Synthases (MNXM527166) = Malonyl-acyl-carrierprotein- (MNXM731940) + a cis,cis-delta19-37-C56:2-[acp] (MNXM8431)
Not balanced or not checked.
Compounds:
- a cis,cis-delta21,39-3-oxo-C58:2-[acp] (MNXM11042; metacycM:cis-cis-D21-39-3-oxo-C58-2-ACPs), C72H133N3O10PS*2, charge -1, SMILES [*]N[C@@H](COP(=O)([O-])OCC(C)(C)[C@@H](O)C(=O)NCCC(=O)NCCSC(=O)CC(=O)CCCCCCCCCCCCCCCCC/C=C\CCCCCCCCCCCCCCCC/C=C\CCCCCCCCCCCCCCCCCC)C([*])=O
- CO2 (MNXM13; chebi:16526), CO2, charge 0, SMILES O=C=O
- Holo-ACP-Synthases (MNXM527166; seedM:cpd27255)
- Malonyl-acyl-carrierprotein- (MNXM731940; seedM:cpd11492)
- a cis,cis-delta19-37-C56:2-[acp] (MNXM8431; metacycM:cis-cis-D19-37-C56-2-ACPs), C70H131N3O9PS*2, charge -1, SMILES [*]N[C@@H](COP(=O)([O-])OCC(C)(C)[C@@H](O)C(=O)NCCC(=O)NCCSC(=O)CCCCCCCCCCCCCCCCC/C=C\CCCCCCCCCCCCCCCC/C=C\CCCCCCCCCCCCCCCCCC)C([*])=O
EC numbers: 2.3.1.179 (beta-ketoacyl-[acyl-carrier-protein] synthase II)

The same reaction in each source database:
- ModelSEED rxn26682 (cis,cis-delta21,39-3-oxo-C58:2-[acyl-carrier protein] synthase; RXN1G-582.c): Malonyl-acyl-carrierprotein- + a cis,cis-delta19-37-C56:2-[acp] = CO2 + Holo-ACP-Synthases + a cis,cis-delta21,39-3-oxo-C58:2-[acp]
